IQCH: innate immunity interactions
Curated in InnateDB. Organism: Homo sapiens.

- APP physically associates with IQCH (physical association). protein array, PMID 21832049